Reaction catalysed:
- trimethylamine + 2 Fe(III)-[cytochrome c] + H2O = trimethylamine N-oxide + 2 Fe(II)-[cytochrome c] + 3 H(+)
Rhea reactions: trimethylamine + NAD(+) + H2O = trimethylamine N-oxide + NADH + 2 H(+) (RHEA:22024); trimethylamine + 2 Fe(III)-[cytochrome c] + H2O = trimethylamine N-oxide + 2 Fe(II)-[cytochrome c] + 3 H(+) (RHEA:24236)
Cofactors recorded on its proteins: Mo-bis(molybdopterin guanine dinucleotide) (18)

Swiss-Prot proteins (18 in 15 organisms):
- Cereibacter sphaeroides (Rhodobacter sphaeroides): dmsA (Q57366)
- Escherichia coli (strain K12): torA (P33225), torZ (P46923)
- Escherichia coli O157:H7: torA (P58360), torZ (P58362)
- Escherichia coli O6:H1 (strain CFT073 / ATCC 700928 / UPEC): torA (Q8CW73), torZ (Q8CVZ3)
- Haemophilus influenzae (strain ATCC 51907 / DSM 11121 / KW20 / Rd): torZ (P44798)
- Pasteurella multocida (strain Pm70): torA (Q9CK41)
- Rhodobacter capsulatus (Rhodopseudomonas capsulata): dorA (Q52675)
- Salmonella typhi: torA (Q8Z2M4)
- Salmonella typhimurium (strain LT2 / SGSC1412 / ATCC 700720): torA (Q8ZKZ7)
- Shewanella massilia: torA (O87948)
- Shewanella oneidensis (strain ATCC 700550 / JCM 31522 / CIP 106686 / LMG 19005 / NCIMB 14063 / MR-1): torA (Q8EHI9)
- Vibrio cholerae serotype O1 (strain ATCC 39315 / El Tor Inaba N16961): torA (Q9KRF0)
- Vibrio parahaemolyticus serotype O3:K6 (strain RIMD 2210633): torA (Q87QI7)
- Vibrio vulnificus (strain CMCP6): torA (Q8D8S3)
- Vibrio vulnificus (strain YJ016): torA (Q7MLQ2)

This is EC 1.7.2.3, trimethylamine-N-oxide reductase.
Other names: TMAO reductase; TOR; trimethylamine-N-oxide reductase (cytochrome c)
Class: Oxidoreductases (EC 1.-.-.-) > Acting on other nitrogenous compounds as donors (EC 1.7.-.-) > With a cytochrome as acceptor (EC 1.7.2.-)
Comments:
- Contains bis(molybdopterin guanine dinucleotide)molybdenum cofactor.
- The reductant is a membrane-bound multiheme cytochrome c.
- Also reduces dimethyl sulfoxide to dimethyl sulfide.
